Automatic matches of the figure's words to Homo sapiens gene names (unchecked): LTBR, CD40, RELB

Caption: Structure of NFκB members.Notes: The NFκB family consists of three proteins with a transactivation domain (RelA [p65], cRel, and RelB) and two proteins lacking a transactivation domain (p105/p50 and p100/p52). Similarly, only p105/p50 and p100/p52 have ankyrin repeats that function as p52 and p50 inhibitors. However, all these proteins share an Rel-homology domain, associated with DNA binding, dimerization, nuclear localization and IκB binding, and nuclear localization signal exposure, which is vital to the translocation of the dimer into the nucleus.Abbreviation: NIK, NFκB-inducing kinase.
Paper: Role of the NFκB-signaling pathway in cancer. Longzheng Xia, et al. Onco Targets Ther. 2018;11:2063-2073. PMC5905465, F1
Pathway figure: Structure of NFKB members.Notes: The NFKB family consists of three proteins with a transactivation domain (RelA [p65], cRel, and RelB) and two proteins lacking a transactivation domain (p105/p50 and p100/p52)
